Possible Homo sapiens genes, matched automatically to the figure's text: GCK, CCR7, CD28, CCR8, CCR4

Caption: Metabolic determinants for Treg migration. Tregs exhibit increased glycolysis during migration. 1 CCR4 and CCR8 contribute to Treg abundance in the TME. 2 The PI3K-AKT-mTORC2 axis promotes glycolysis by activating GCK, which also interacts with actin to enhance cytoskeletal rearrangements during migration. Additionally, the PI3K-Akt-mTORC2 pathway inhibits CCR7, CD62L, and S1P1 by suppressing the FoxO1 and FoxO3 transcription factors, thereby strongly influencing Treg migration in a way that favors Treg access to peripheral nonlymphoid organs while impairing their recirculation in lymphoid organs. 3 PPAR-γ plays an important role in driving the recruitment of Treg cells to sites of inflammation. GCK glucokinase, S1P1 sphingosine-1-phosphate receptor 1, FoxO1/3 Forkhead Box O1/3, PPAR-γ peroxisome proliferator-activated receptor-γ
Paper: Metabolic profiles of regulatory T cells and their adaptations to the tumor microenvironment: implications for antitumor immunity. Yuheng Yan, et al. J Hematol Oncol. 2022;15:104. PMC9364625, F3
Pathway figure: Metabolic profiles of regulatory T cells and their adaptations to the tumor microenvironment: implications for antitumor immunity
